One subsystem of iY75_1357, a genome-scale metabolic model of Escherichia coli str. K-12 substr. W3110: 16 reactions and 14 genes.

reaction | equation | compartment | EC | gene rule | PMID
Homoserine O-succinyltransferase | L-Homoserine + Succinyl-CoA => CoA + O-Succinyl-L-homoserine | cytosol | 2.3.1.46 | Y7U_RS20850 | -
O-succinylhomoserine lyase (L-cysteine) | L-Cysteine + O-Succinyl-L-homoserine => L-Cystathionine + H+ + Succinate | cytosol | 2.5.1.48 | Y7U_RS17345 | -
Cystathionine b-lyase | L-Cystathionine + H2O => L-Homocysteine + Ammonium + Pyruvate | cytosol | 4.4.1.8 | Y7U_RS08500 or Y7U_RS15600 | -
Homocysteine S-methyltransferase | S-Adenosyl-L-methionine + L-Homocysteine => S-Adenosyl-L-homocysteine + H+ + L-Methionine | cytosol | 2.1.1.10 | Y7U_RS01345 | -
S-adenosylhomocysteine nucleosidase | S-Adenosyl-L-homocysteine + H2O => Adenine + S-Ribosyl-L-homocysteine | cytosol | 3.2.2.9 | Y7U_RS00810 | -
S-ribosylhomocysteine cleavage enzyme | S-Ribosyl-L-homocysteine => 4,5-dihydroxy-2,3-pentanedione + L-Homocysteine | cytosol | 4.4.1.21 | Y7U_RS13965 | -
4,5-dihydroxy-2,3-pentanedione cyclization (spontaneous) | 4,5-dihydroxy-2,3-pentanedione => (2R,4S)-2-methyl-2,4-dihydroxydihydrofuran-3-one | cytosol | - | none (spontaneous) | -
(2R,4S)-2-methyl-2,3,3,4-tetrahydroxytetrahydrofuran synthesis (spontaneous) | H2O + (2R,4S)-2-methyl-2,4-dihydroxydihydrofuran-3-one => (2R,4S)-2-methyl-2,3,3,4-tetrahydroxytetrahydrofuran | cytosol | - | none (spontaneous) | -
4,5-dihydroxy-2,3-pentanedione cyclization (spontaneous) | 4,5-dihydroxy-2,3-pentanedione => H2O + 4-hydroxy-5-methyl-3(2H)-furanone | cytosol | - | none (spontaneous) | -
Homocysteine Methyltransferase | L-Homocysteine + S-Methyl-L-methionine => H+ + 2 L-Methionine | cytosol | 2.1.1.10 | Y7U_RS01345 | -
Methionine oxidation (spontaneous) | Hydrogen peroxide + L-Methionine => H2O + L-Methionine Sulfoxide | cytosol | - | none (spontaneous) | -
L-methionine-S-oxide reductase | L-Methionine Sulfoxide + Reduced thioredoxin => H2O + L-Methionine + Oxidized thioredoxin | cytosol | 1.8.4.14, 1.8.4.13 | (Y7U_RS21950 and Y7U_RS13480) or (Y7U_RS21950 and trxA [Y7U_RS18160]) | -
Methionine oxidation 2 (spontaneous) | Hydrogen peroxide + L-Methionine => H2O + L-methionine-R-sulfoxide | cytosol | - | none (spontaneous) | -
L-methionine-R-sulfoxide reductase | L-methionine-R-sulfoxide + Reduced thioredoxin => H2O + L-Methionine + Oxidized thioredoxin | cytosol | 1.8.4.14 | (Y7U_RS09320 and Y7U_RS13480) or (Y7U_RS09320 and trxA [Y7U_RS18160]) | -
Methionine adenosyltransferase | ATP + H2O + L-Methionine => S-Adenosyl-L-methionine + Phosphate + Diphosphate | cytosol | 2.5.1.6 | Y7U_RS15265 | -
Methionine synthase | 5-Methyltetrahydrofolate + L-Homocysteine => H+ + L-Methionine + 5,6,7,8-Tetrahydrofolate | cytosol | 2.1.1.13 | metH [Y7U_RS20880] or Y7U_RS17910 | -

Genes: Y7U_RS00810, Y7U_RS01345, Y7U_RS20850, Y7U_RS15265, metH, Y7U_RS17910, Y7U_RS21950, Y7U_RS13480, trxA, Y7U_RS09320, Y7U_RS13965, Y7U_RS17345, Y7U_RS08500, Y7U_RS15600

Subsystem: Methionine Metabolism